GCG (glucagon)
Signalling relations curated in SPIKE. Organism: Homo sapiens.

- Interacts with: CPE (IP) [PMID 16189514]